Oryzalin: biotransformation pathway (enviPath, EAWAG-SOIL)

The aerobic degradation of oryzalin has been determined in four EU soils and one US soil. Degradation of oryzalin is generally low (86.9% AR left after 99 days) but can be higher (13.1% left after 186 days). Maximum levels of non extractable residues after 100 days was observed in a sandy loam soil (56.1% after 91 days), with associated mineralization of 3.7%. Several metabolites OR-2, OR-3, OR-9, OR-13, OR-14, OR-15, OR-20, UN-1 and UN-2 have been detected. None was major.